Pathway: L-histidine degradation into L-glutamate
Organism: Solibacter usitatus (strain Ellin6076)

Class: Amino-acid degradation

Sub-pathway: N-formimidoyl-L-glutamate from L-histidine
Step 3 of 3: Imidazolonepropionase, gene hutI (Acid_5207), UniProt Q01W05, EC 3.5.2.7
  4-imidazolone-5-propanoate + H2O = N-formimidoyl-L-glutamate [RHEA:23660]
  Cofactors: Zn(2+), Fe(3+)
  Location: Cytoplasm
  Function: Catalyzes the hydrolytic cleavage of the carbon-nitrogen bond in imidazolone-5-propanoate to yield N-formimidoyl-L-glutamate. It is the third step in the universal histidine degradation pathway.
  Evidence for the pathway: by sequence model
